Organism: Homo sapiens
EC: 3.1.3.36

Function:
Converts phosphatidylinositol 3,4,5-trisphosphate (PtdIns 3,4,5-P3) to PtdIns-P2. Specific for lipid substrates, inactive towards water soluble inositol phosphates.

Reactions catalysed:
PIP3(16:0/18:1(9Z)) + Water => PIP2(16:0/18:1(9Z)) + Phosphate
PIP2[4,5](16:0|18:1(9z)) + Water => PIP[4](16:0|18:1(9z)) + Phosphate
PIP2[4,5](16:0/18:1(9Z))  + Water => PIP[4'](16:0/18:1(9Z)) + Phosphate

Enzyme or complex: 72 kDa inositol polyphosphate 5-phosphatas (72 kDa inositol polyphosphate 5-phosphatase, INPP5E, UniProt Q9NRR6)